Pathway figure: The limonoid metabolism pathway in citrus plants
Paper: Cloning and Characterization of Limonoid Glucosyltransferase from Kinnow Mandarin (Citrus reticulata Blanco). Sumedha Arora, et al. Food Technol Biotechnol. 2018 Jun;56(2):228-237. PMC6117989, F1

Caption: The limonoid metabolism pathway in citrus plants. Limonoid glucosyltransfease (LGT) is the only single regulatory enzyme that is able to convert all limonoid aglycones such as nomilin, obacunone and ichangin present in Citrus spp. to their respective glucosides, in addition to limonoate A-ring lactone (LARL) to limonin glucopyranoside. During juicing process bitter limonin is immediately produced from LARL precursor by limonin D-ring lactone hydrolase (LLH) regulatory enzyme, especially in early to mid-stage developed citrus fruits
